2 Acetyl-CoA = CoA + Acetoacetyl-CoA ( Butanoate metabolism )

Organism: Homo sapiens
Source: INOH (Pathway Commons 12) MI0021696

Steps:

(1) Transference
Equation: 2 Acetyl-CoA <=> Acetoacetyl-CoA + CoA
Takes place in: cell
Catalysed by: ACAT2 | ACAT1
Where:
  CoA = coenzyme A
Follows, from another pathway: (S)-3-Hydroxy-3-methyl-glutaryl-CoA = Acetyl-CoA + Acetoacetic acid ( Butanoate metabolism ); Succinyl-CoA + Acetoacetic acid = Succinic acid + Acetoacetyl-CoA ( Butanoate metabolism ); NAD+ + (S)-3-Hydroxy-butanoyl-CoA = NADH + Acetoacetyl-CoA ( Butanoate metabolism )

Members (2): ACAT1, ACAT2